CBSS-316279.3.peg.746 (SEED subsystem)

Functional roles, each with the reactions it catalyses.

L-asparaginase (EC 3.5.1.1)
  H2O + L-Asparagine <=> NH3 + L-Aspartate (rxn00342)

Class: Clustering-based subsystems